A biochemical reaction

Equation:
Aldehyde + Acceptor + H2O <=> Fatty acid + Reduced acceptor

Compounds:
- H2O (C00001, H2O)
- Acceptor (C00028)
- Reduced acceptor (C00030)
- Aldehyde (C00071, CHOR)
- Fatty acid (C00162, CHO2R)

Substrate-product pairs:
- Aldehyde / Fatty acid (RC00071)

The reaction described above: aldehyde:acceptor oxidoreductase
KEGG reaction R00638

Enzymes:
- carboxylate reductase (EC 1.2.99.6)
- Transferred to (EC 1.2.99.7)

Comment:
- general reaction
